MNXR182618: Digalactosyldiacylglycerol synthase

Reaction: UDP (MNXM1102128) + 1-18:3-2-16:0-digalactosyldiacylglycerol (MNXM13873) = UDP-alpha-D-galactose (MNXM1104754) + 1-(9Z,12Z,15Z)-octadecatrienoyl-2-(7Z,10Z,13Z)-hexadecatrienoyl-3-O-(beta-D-galactosyl)-sn-glycerol (MNXM62079)
Not balanced or not checked.
EC numbers: 2.4.1.241 (digalactosyldiacylglycerol synthase)

The same reaction in each source database:
- ModelSEED rxn38928 (Digalactosyldiacylglycerol synthase; RXN-1225.c.chlamyexp.CPD-2190_CPD-8162): UDP-galactose + 6 H+ + 1-(9Z,12Z,15Z-octadecatrienoyl)-2-(7Z,10Z,13Z-hexadecatrienoyl)-3-O-beta-D-galactosyl-sn-glycerol = UDP + 1-18:3-2-16:0-digalactosyldiacylglycerol
